UVRAG: pathway-derived functional interactions
Reactome functional interaction network. Organism: Homo sapiens.

UVRAG acts on [activation] GABARAP, GABARAPL1, GABARAPL2, MAP1LC3A, MAP1LC3B, MAP1LC3C.
UVRAG is functionally linked, without direction, to [same complex] BECN1, PIK3C3, PIK3R4.
UVRAG is functionally linked, without direction, to [same reaction] CHMP2A, CHMP2B, CHMP3, CHMP4A, CHMP4B, CHMP4C, CHMP6, CHMP7.